Bundle sheath, leaf
Zea mays, GreenCells

Tissue: leaf

Published markers (11):
- Zm00001d001812: raf1; pcmdb
- Zm00001d035082:  -; pcmdb
- Zm00001d021973: gras19; pcmdb
- Zm00001d007274:  -; pcmdb
- Zm00001d006739: lbd14; pcmdb
- Zm00001d015737:  -; pcmdb
- Zm00001d028401: aic3; pcmdb
- Zm00001d033859:  -; pcmdb
- Zm00001d017789:  -; pcmdb
- Zm00001d006753:  -; pcmdb
- Zm00001d025901:  -; pcmdb
